EC 1.3.2.3: L-galactonolactone dehydrogenase

Other names: galactonolactone dehydrogenase; GLDase; GLDHase; L-galactono-gamma-lactone dehydrogenase
Class: Oxidoreductases (EC 1.-.-.-) > Acting on the CH-CH group of donors (EC 1.3.-.-) > With a cytochrome as acceptor (EC 1.3.2.-)
Reaction catalysed:
- L-galactono-1,4-lactone + 4 Fe(III)-[cytochrome c] = L-dehydroascorbate + 4 Fe(II)-[cytochrome c] + 5 H(+)
Rhea reactions: L-galactono-1,4-lactone + 4 Fe(III)-[cytochrome c] = L-dehydroascorbate + 4 Fe(II)-[cytochrome c] + 5 H(+) (RHEA:32367)
Comments:
- Catalyzes the final step in the biosynthesis of L-ascorbic acid in higher plants and in nearly all higher animals with the exception of primates and some birds.
- Very specific for its substrate L-galactono-1,4-lactone as D-galactono-gamma-lactone, D-gulono-gamma-lactone, L-gulono-gamma-lactone, D-erythronic-gamma-lactone, D-xylonic-gamma-lactone, L-mannono-gamma-lactone, D-galactonate, D-glucuronate and D-gluconate are not substrates.
- FAD, NAD(+), NADP(+) and O2 (cf. EC 1.3.3.12) cannot act as electron acceptor.
Cofactors recorded on its proteins: FAD (4)
Pathways recorded on its proteins:
- Cofactor biosynthesis; L-ascorbate biosynthesis (4)

Swiss-Prot proteins (4 in 3 organisms):
- Arabidopsis thaliana (Mouse-ear cress): GLDH (Q9SU56)
- Brassica oleracea (Wild cabbage): O47881
- Oryza sativa subsp. japonica (Rice): GLDH1 (Q2RAP0), GLDH2 (Q2QXY1)
